Organism: Mus musculus

Receptors in cell-cell communication lists:
- [this ligand] (Gap junction alpha-6 protein): listed by CellChatDB v2, NeuronChatDB; GAP signalling; cell-cell contact; Gap-junction-protein; PMID 32532966, 15094344
- Gja5 (Gap junction alpha-5 protein): listed by CellChatDB v2; GAP signalling; cell-cell contact; PMID 32532966, 15094344

Ligand: Gja6
Protein name: Gap junction alpha-6 protein